Text mining of the figure suggests these Homo sapiens genes: GLA, NDUFAB1, GALC

Caption: The proposed biosynthetic pathway of GAL. A, a schematic representation of the GAL macrolactone backbone assembly line and the proposed biosynthetic pathway. B, the proposed role of GalA-E in GAL biosynthesis; the intermediacy of GAL-C in GAL-B biogenesis is described. For simplicity, the stereochemistry in each chiral center is not shown in the structure but is instead indicated by R or S. GalB harbors a truncated KS domain. GalC is homologous to known KSs but lacks the catalytic Cys residue. Both are indicated as ψKS to denote that they are non-canonical KSs.
Paper: A Single Module Type I Polyketide Synthase Directs de Novo Macrolactone Biogenesis during Galbonolide Biosynthesis in Streptomyces galbus. Hyun-Ju Kim, et al. J Biol Chem. 2014 Dec 12;289(50):34557-34568. PMC4263863, F1
Pathway figure: The proposed biosynthetic pathway of GAL
